MNXR164890: phospholipid sn-1 acylhydrolase

Reaction: H(+) + octadecanoate + 2-(5Z,8Z,11Z,14Z-eicosatetraenoyl)-sn-glycero-3-phosphate = 1-octadecanoyl-2-(5Z,8Z,11Z,14Z-eicosatetraenoyl)-sn-glycero-3-phosphate + H2O
Mass and charge balanced.
Compounds:
- H(+) (MNXM1; mnx:PROTON), H, charge 1, SMILES [H+]
- octadecanoate (MNXM236; chebi:25629), C18H35O2, charge -1, SMILES CCCCCCCCCCCCCCCCCC(=O)[O-]
- 2-(5Z,8Z,11Z,14Z-eicosatetraenoyl)-sn-glycero-3-phosphate (MNXM734173; chebi:78209), C23H37O7P, charge -2, SMILES CCCCC/C=C\C/C=C\C/C=C\C/C=C\CCCC(=O)O[C@H](CO)COP(=O)([O-])[O-]
- 1-octadecanoyl-2-(5Z,8Z,11Z,14Z-eicosatetraenoyl)-sn-glycero-3-phosphate (MNXM66646; chebi:77091), C41H71O8P, charge -2, SMILES CCCCC/C=C\C/C=C\C/C=C\C/C=C\CCCC(=O)O[C@H](COC(=O)CCCCCCCCCCCCCCCCC)COP(=O)([O-])[O-]
- H2O (WATER; mnx:WATER), H2O, charge 0, SMILES [H]O[H]
EC numbers: 3.1.1.118 (phospholipid sn-1 acylhydrolase)

The same reaction in each source database:
- MetaCyc RXN-20540: 1-stearoyl-2-arachidonoyl-sn-glycerol 3-phosphate + H2O => 2-arachidonoyl-sn-glycerol 3-phosphate + stearate + H+
- Rhea 74163: 1-octadecanoyl-2-(5Z,8Z,11Z,14Z-eicosatetraenoyl)-sn-glycero-3-phosphate + H2O = 2-(5Z,8Z,11Z,14Z-eicosatetraenoyl)-sn-glycero-3-phosphate + octadecanoate + H(+)
